Bacillus subtilis 168: enzymatic reactions outside pathways, EC 5.2

Source: BsubCyc

Reactions:
- peptidylproline (ω = 180) <=> peptidylproline (ω = 0) (EC 5.2.1.8; PEPTIDYLPROLYL-ISOMERASE-RXN)
   enzyme: peptidyl-prolyl isomerase, encoded by ppiB (BSU23360)
